Schematic representation of C3metabolic pathway proposed according to our protein-protein interaction results
In Silico Studies of C3 Metabolic Pathway Proteins of Wheat (Triticum aestivum). Muhammad Kashif Naeem, et al. Biomed Res Int. 2013;2013:294759. PMC3591116, F11

Schematic representation of C3metabolic pathway proposed according to our protein-protein interaction results. The blue color arrow represents the predicted unique interactions in our model study other than existing results known in C3pathway interactions.
